Reaction: Kaempferol-3-O-galactoside + UDP-glucose <=> Kaempferol 3-O-beta-D-glucosylgalactoside + UDP
KEGG reaction R08128

## Equation
Kaempferol-3-O-galactoside + UDP-glucose <=> Kaempferol 3-O-beta-D-glucosylgalactoside + UDP

## Compounds
* UDP (C00015, C9H14N2O12P2)
* UDP-glucose (C00029, C15H24N2O17P2)
* Kaempferol-3-O-galactoside (C12626, C21H20O11)
* Kaempferol 3-O-beta-D-glucosylgalactoside (C16490, C27H30O16)

## Substrate-product pairs
* UDP / UDP-glucose (RC00005)
* Kaempferol-3-O-galactoside / Kaempferol 3-O-beta-D-glucosylgalactoside (RC00049)

## Pathways
* Flavone and flavonol biosynthesis (map00944)
* Biosynthesis of secondary metabolites (map01110)

## Enzymes
* (EC 2.4.1.-)

## Orthologs
* flavonol-3-O-glucoside/galactoside glucosyltransferase (FG3, K22794)

## Comment
* flavonol 3-O-galactoside-2''-O-glucosyltransferase
